A human gene variant entry

Variations
mutations; OmimVar: 604983

Networks
Base excision repair (nt06504)

Diseases
Mitochondrial DNA depletion syndrome (H00469)
Progressive external ophthalmoplegia (H01118)

This variant is POLG2 mutation.
KEGG variant 11232v1, Homo sapiens
Type: Loss of function
Gene: POLG2  DNA polymerase subunit gamma-2

References
Lee SJ et al. A POLG2 Homozygous Mutation in an Autosomal Recessive Epilepsy Family Without Ophthalmoplegia. J Clin Neurol 15:418-420 (2019) doi:10.3988/jcn.2019.15.3.418
Longley MJ et al. Mutant POLG2 disrupts DNA polymerase gamma subunits and causes progressive external ophthalmoplegia. Am J Hum Genet 78:1026-34 (2006) doi:10.1086/504303
